Regulon: AAur_3503 regulon
Species: Arthrobacter sp. FB24
Database: RegPrecise 3
Biological process: Sugar utilization
Regulator family: LacI
Regulator locus tag: Arth_3688
Regulog: AAur_3503 - Micrococcineae
Regulator type: Transcription factor
Regulation mode: repressor
Size: 6 genes in 1 operons
Method: comparative genomics reconstruction; positions are relative to the first gene's start codon

Regulated operons:
Operon AAur_3501-Aaur_3500-Aaur_3499-AAur_3498-thuA-Arth_3682
  Sites: CTTTGGAATCGATTCCACAG at -162 (score 7); TTTTGGAATCGATTCCAAAA at -117 (score 7)
  AAur_3501 (Arth_3687): Putative sugar ABC transporter, solute-binding domain protein
  Aaur_3500 (Arth_3686): Putative sugar ABC transporter, permease protein
  Aaur_3499 (Arth_3685): Putative sugar ABC transporter, permease component
  AAur_3498 (Arth_3684): putative sugar oxidoreductase
  thuA (Arth_3683): Trehalose utilization protein
  Arth_3682: oxidoreductase domain protein
